Reaction: hexadecanoate + 1,2-Diacyl-sn-glycerol(16:0/20:5(5Z,8Z,11Z,14Z,17Z)) = Triacylglycerol (16:0/20:5(5Z,8Z,11Z,14Z,17Z)/16:0) + H2O
Not balanced or not checked.
Compounds:
- hexadecanoate (MNXM108; chebi:7896), C16H31O2, charge -1, SMILES CCCCCCCCCCCCCCCC(=O)[O-]
- 1,2-Diacyl-sn-glycerol(16:0/20:5(5Z,8Z,11Z,14Z,17Z)) (MNXM1091517; biggM:12dgr160205n3)
- Triacylglycerol (16:0/20:5(5Z,8Z,11Z,14Z,17Z)/16:0) (MNXM1094180; biggM:tag160205n3160)
- H2O (WATER; mnx:WATER), H2O, charge 0, SMILES [H]O[H]

The same reaction in each source database:
- BiGG: H+ + Hexadecanoate (n-C16:0) + 1,2-Diacyl-sn-glycerol(16:0/20:5(5Z,8Z,11Z,14Z,17Z)) = H2O H2O + Triacylglycerol (16:0/20:5(5Z,8Z,11Z,14Z,17Z)/16:0)

Names: Triacylglycerol acylhydrolase (16:0/20:5(5Z,8Z,11Z,14Z,17Z)/16:0)

Source identifiers: BiGG TAGAH_PALM_EPA_PALM_c
MetaNetX MNXR162877
